MNXR206037: reaction in the MetaNetX namespace

Reaction: L-lysine (MNXM1364268) + L-valine (MNXM199) + L-tryptophan (MNXM741553) = Lysyl-Valyl-Tryptophan (MNXM1560673) + 2 H2O (WATER)
Mass and charge balanced.

The same reaction in each source database:
- VMH LYSVALTRPr: 2 Water + Lysyl-Valyl-Tryptophan => L-lysine + L-tryptophan + L-valine
